Pathway figure: Biosynthetic pathways and related genes regulation of bioactive ingredients in mulberry leaves
Paper: Biosynthetic pathways and related genes regulation of bioactive ingredients in mulberry leaves. Na Lu, et al. Plant Signal Behav. 2023;18(1):2287881. PMC10761104, F6

Caption: Biosynthetic pathway of flavonoids in mulberry leaves.
